A lipid-related gene of Macaca mulatta (LIPID MAPS Proteome Database).

Name of this entry: PTGES2, prostaglandin E synthase 2 (Macaca mulatta).